Reaction: GTP + allo-Hydroxy-L-lysine <-> GDP + Phosphoallohydroxy-L-lysine (SABIO-RK)

Rattus norvegicus: hydroxylysine kinase (EC 2.7.1.81). Source: The partial purification and properties of hydroxylysine kinase from rat liver (PMID 4621658).
  allo-Hydroxy-L-lysine + GTP => GDP + Phosphoallohydroxy-L-lysine; tissue liver; cofactor Mg2+; pH 8, 37 °C; concentration(GTP) 0.001 M, Km(allo-Hydroxy-L-lysine) 6.2e-06 M, concentration(allo-Hydroxy-L-lysine) 4e-05 M, concentration(Mg2+) 0.001 M